# S-adenosyl-L-methionine:3-oxosterol 4-C-methyltransferase
KEGG reaction R13616

## Equation
Lathosterone + S-Adenosyl-L-methionine <=> 4alpha-Methyl-5alpha-cholest-7-en-3-one + S-Adenosyl-L-homocysteine

## Enzymes
sterol 4-C-methyltransferase (EC 2.1.1.406)
